One subsystem of OptFlux repository model iMA871, a genome-scale metabolic model of an organism that the file does not name: 3 reactions.

- Oxygen_O2 + Indole_C8H7N + NADPH_C21H30N7O17P3 <-> H2O_H2O + 3-hydroxyindoxyle + NADP(+)_C21H28N7O17P3 in the cytoplasm. indole monooxygenase, no gene assigned.
- Oxygen_O2 + 3-hydroxyindoxyle <-> N-formylanthranilate_C8H7NO3 in the cytoplasm. 3-hydroxyindoxyl dioxygenase, no gene assigned.
- H2O_H2O + N-formylanthranilate_C8H7NO3 <-> Anthranilate_C7H7NO2 + Formate_CH2O2 in the cytoplasm. N-formylanthranilate deformylase (EC 3.5.1.9), no gene assigned.

Subsystem: Indole degradations